Organism: Homo sapiens

Complexes listed under this subunit:
1. [this subunit] x2 [PDB; PDB:9p1c]

Subunit: TMPRSS11A